The roles of RET signaling, ER81, and NRG1 in Pacinian corpuscle development
A RET-ER81-NRG1 Signaling Pathway Drives the Development of Pacinian Corpuscles. Michael S. Fleming, et al. J Neurosci. 2016 Oct 5;36(40):10337-10355. PMC5050328, F16

The roles of RET signaling, ER81, and NRG1 in Pacinian corpuscle development. In Pacinian corpuscle-innervating neurons, the expression of ER81 lies downstream of RET/GFRα2/NRTN signaling. ER81 regulates the expression of some Nrg1 isoforms, including Nrg1-Ig, which is required for communicating with corpuscle-forming Schwann cells and thus the formation of Pacinian corpuscle end organs. Another isoform of NRG1, NRG1-CRD, is critical for interactions with myelinating Schwann cells (), but the upstream transcriptional regulators remain unknown.

Possible Homo sapiens genes, matched automatically to the figure's text: GFRA2, RET, ETV1
